CEACAM21: pathway-derived functional interactions
Reactome functional interaction network. Organism: Homo sapiens.

- CEACAM21 is acted on by [expression control] ETS1, IRF4, TCF12.